Reaction: L-canavanine N-hydroxyguanidine-lyase (L-homoserine-forming)
KEGG reaction R13115

## Equation
Canavanine + H2O <=> L-Homoserine + N-Hydroxyguanidine

## Compounds
H2O (C00001, H2O)
L-Homoserine (C00263, C4H9NO3)
Canavanine (C00308, C5H12N4O3)
N-Hydroxyguanidine (C22626, CH5N3O)

## Enzymes
canavanine-gamma-lyase (EC 4.4.1.43)

## Comment
three-step reaction (see R13112+R13113+R13114)

## Cross-references
RHEA: 75382
